Signaling cascades implicated in developmental cell death and tissue homeostasis
Interrogating the relevance of mitochondrial apoptosis for vertebrate development and postnatal tissue homeostasis. Selma Tuzlak, et al. Genes Dev. 2016 Oct 1;30(19):2133-2151. PMC5088563, Figure 1

Signaling cascades implicated in developmental cell death and tissue homeostasis. Prevention of classic apoptosis pathways by genetic deletion of Bax and Bak (intrinsic) or impaired death receptor (DR) signaling (extrinsic) does not lead to major developmental abnormalities during embryogenesis or in surviving adults. Hence, additional cell death pathways have been implicated in the removal of excess cells during development. These pathways may involve caspases (green boxes) or not (blue boxes). Caspase-dependent cell death modalities involve apoptosis, ultimately engaging effector caspases 3, 6, and 7 and immunologically silent cell death that ultimately leads to corpse removal by phagocytes. Pyroptosis—a pathway activated by Caspases 1 and 11 in innate immune cells, mainly macrophages—leads to the cleavage of Gasdermin D and possibly other members of this family that ultimately triggers plasma membrane rupture. Lysosomal cell death involves lysosomal membrane permeabilization (LMP) and can be induced by several triggers, such as Ca2+ overload, H2O2, extensive DNA damage, or possibly even DR signaling, leading to the release of cathepsins. These enzymes were reported to trigger either a necrotic, apoptotic, or apoptosis-like response, e.g., by involving the BCL2 family protein BID. Accordingly, caspase-dependent as well as caspase-independent forms of lysosomal cell death have been reported. Entosis is a cell death that is triggered by signals from neighboring cells expressing E-cadherins or α-catenin, and those cells are engulfed, followed by phagosome-to-lysosome fusion, leading to cell degradation. Necroptosis is characterized by the activation of RIPK3 and phosphorylation of MLKL. It requires engagement of cell surface receptors, such as toll-like receptor 4 (TLR4), TNFR family members, or the interferon receptor (IFN). Engagement of these or other intracellular receptors, including DAI or TLR3, under conditions where Caspase 8 is inhibited triggers necroptosis. Caspase 8 can cleave and thereby inhibit RIPK1/RIPK3, which are needed to activate MLKL's pore-forming potential, leading to plasma membrane rupture during necroptosis. Programmed necrosis is induced by excess of Ca2+, increased reactive oxygen species (ROS) levels, or heavy metals, causing persistent mitochondrial membrane permeabilization through the mitochondrial permeability transition (MPT) pore that spans both the inner and outer mitochondrial membrane. Finally, ferroptosis is triggered by deprivation of cysteine, leading to glutathione (GSH) depletion and inhibition of the detoxifying enzyme GPX4, thereby causing lipid peroxidation and plasma membrane rupture by so-far undefined mechanisms.

Candidate Homo sapiens genes, from OCR of the figure and alias matching: BCL2, GPX4, TLR4, TLR3, STAT3, RIPK1, RIPK3, CDH1
